Pathway figure: Dietary Patterns and Gut Microbiota: The Crucial Actors in Inflammatory Bowel Disease
Paper: Dietary Patterns and Gut Microbiota: The Crucial Actors in Inflammatory Bowel Disease. Pandi He, et al. Adv Nutr. 2022 Sep;13(5):1628-1651. PMC9526834, F1
Candidate Homo sapiens genes, from OCR of the figure and alias matching: MLKL, MTOR, TRG

Caption: Potential mechanisms of proinflammatory diets on IBD. The Western diet not only increases the permeability of the epithelial barrier by inhibiting the expression of mucin 2 and upregulating the concentrations of TLRs and LPS, but also activates the mTOR, which further causes intestinal dysfunction and the excessive release of proinflammatory cytokines, and the inflammatory response further disrupts the balance between Treg and Th17 cells in the intestine, ultimately leading to an increased risk of IBD. The high-glucose diet increases the permeability of the epithelial barrier and the sensitivity of proinflammatory cytokines, and activates TGF-β by upregulating the production of ROS in T cells, thereby promoting the differentiation of Th17 cells and ultimately triggering IBD. The high-fat diet could increase oxidative stress in the ER of goblet cells and decrease the expression of mucin 2 and claudin1, thereby disrupting the intestinal barrier and triggering an inflammatory response, and further disrupting the balance between NK T and Treg cells, ultimately exacerbating IBD. The high-salt diet could destroy the colonic barrier by reducing the expression of mucin 2, occluding, and ZO1, which induces excessive release of proinflammatory cytokines, thereby activating the p38/MAPK signaling pathway, disrupting the balance between Treg and Th17 cells and ultimately aggravating IBD. In addition, p38/MAPK can activate SGK1, which promotes the accumulation of salt in the colon via epithelial sodium channels (ENaC) and triggers a proinflammatory “vicious cycle.” →: Pro; ┤: Anti. ENaC, epithelial sodium channels; ER, endoplasmic reticulum; IBD, inflammatory bowel disease; MLKL, mixed lineage kinase domain like pseudokinase; mTOR, mammalian target of rapamycin; Na+, sodium; NFAT5, nuclear factor of activated T cells 5; NK T cells, natural killer T cells; P, phosphorylate; p38/MAPK, p38/mitogen-activated protein kinase; RIPK3, receptor-interacting serine-threonine kinase 3; RORC, retinoic-acid-related orphan nuclear receptor C; RORγt, retinoid-related orphan nuclear receptor γ t; ROS, reactive oxygen species; SGK1, serum glucocorticoid kinase 1; TGF-β, transforming growth factor-β; Th17, T helper 17 cells; TLR, Toll-like receptor; Treg, regulatory T cells; TRIM11, tripartite motif containing 11; ZO1, zonula occludens 1.
